Candidate Homo sapiens genes, from OCR of the figure and alias matching: PGK1, ENO1, MDH1, PCK1, MDH2, PDA1, ACO1, IDH1

Caption: Pool sizes of intracellular metabolites in S. cerevisiae and K. marxianus. Each strain was cultivated for 4 h under aerobic (blue) or anaerobic (orange) conditions. Values represent the mean (±SD) of three biological replicates. Changes in transcript abundance are shown, on a log2-fold scale, for the genes involved in the indicated pathways. y-axis, µmol/g-DCW.
Paper: Increased flux in acetyl-CoA synthetic pathway and TCA cycle of Kluyveromyces marxianus under respiratory conditions. Yuri Sakihama, et al. Sci Rep. 2019;9:5319. PMC6440987, F2
Pathway figure: Pool sizes of intracellular metabolites in S
